# The Prenyl Transferase (UbiA) Family (TC 9.B.241)

Transporter Classification Database family. Class 9: Incompletely Characterized Transport Systems; subclass 9.B: Putative transport proteins.

The Prenyl Transferase (UbiA) Family

This family includes members that are of variable sizes and numbers of TMSs. Many characterized members of the UbiA prenyltransferase family are aromatic prenyltransferases and play an important role in the biosynthesis of heme, chlorophyll, vitamin E, and vitamin K. These proteins may contain two copies of a motif similar to the active site DxxD motif of trans-prenyltransferases and are potentially related. Prenyltransferases (PTs) catalyze the regioselective transfer of prenyl moieties onto a wide variety of substrates and play an important role in many biosynthetic pathways.